# Ether lipid metabolism (PW002492)

Organism: Saccharomyces cerevisiae S288C
Source: YMDB

## Reactions of these enzymes among the pathway's metabolites
1. 1-O-Hexadecyl-2-palmitoyl-sn-glycerol + Citicoline => 1-O-Palmityl-2-palmitoyl-rac-glycero-3-phosphocholine + Cytidine monophosphate; enzyme: Cholinephosphotransferase 1 (CPT1)
2. Citicoline + 1-O-Hexadecyl-2-O-acetyl-sn-glycerol => Cytidine monophosphate + 2-O-acetyl-1-O-hexadecyl-sn-glycero-3-phosphocholine; enzyme: Cholinephosphotransferase 1 (CPT1)
3. Cytidine monophosphate + 2-O-acetyl-1-O-hexadecyl-sn-glycero-3-phosphocholine => Acetic acid + hydron + Lyso-PAF C-16; enzyme: Nuclear distribution protein PAC1 (PAC1)
4. Lyso-PAF C-16 + Palmitic acid <=> Water + 1-O-Palmityl-2-palmitoyl-rac-glycero-3-phosphocholine; enzyme: Lipase 4 (TGL4)
5. 1-O-Hexadecyl-2-palmitoyl-sn-glycerol + CDP-Ethanolamine => Cytidine monophosphate + 1-hexadecyl-2-palmitoyl-glycero-3-phosphoethanolamine; enzyme: Ethanolaminephosphotransferase 1 (SELENOI)

## Proteins
Cholinephosphotransferase 1 (CPT1, YNL130C, P17898); Choline/ethanolaminephosphotransferase 1 (EPT1, YHR123W, P22140); NADPH-dependent 1-acyldihydroxyacetone phosphate reductase (AYR1, YIL124W, P40471); Phospholipase D1 (SPO14, YKR031C, P36126); Lipid phosphate phosphatase 1 (LPP1, YDR503C, Q04396); Diacylglycerol pyrophosphate phosphatase 1 (DPP1, YDR284C, Q05521); Lipase 4 (TGL4, YKR089C, P36165); Nuclear distribution protein PAC1 (PAC1, YOR269W, P39946); Ethanolaminephosphotransferase 1 (SELENOI, Q9C0D9)

## Metabolites
Glyoxylic acid; Acetic acid; Palmitic acid; Citicoline; Dihydroxyacetone phosphate acyl ester; Glycerophosphocholine; CDP-Ethanolamine; Cytidine monophosphate; sn-Glycero-3-phosphocholine; cerotic acid; hydron; water; 1-O-Hexadecyl-2-O-acetyl-sn-glycerol; 2-O-acetyl-1-O-hexadecyl-sn-glycero-3-phosphocholine; Lyso-PAF C-16; 1-O-Palmityl-2-palmitoyl-rac-glycero-3-phosphocholine; 1-O-Hexadecyl-2-palmitoyl-sn-glycerol; 1-hexadecyl-2-palmitoyl-glycero-3-phosphoethanolamine